# TMPRSS2 (transmembrane serine protease 2)

Organism: Homo sapiens
Source: OmniPath curated transcription factor targets

Targets, with the resources that list them (1):
- HGF (hepatocyte growth factor): SIGNOR; PMID 25122198
